RHEA:22376: tRNA pseudouridine(38-40) synthase (part 2 of 3)

Enzyme classification: EC 5.4.99.12, tRNA pseudouridine(38-40) synthase
Equation: uridine(38/39/40) in tRNA = pseudouridine(38/39/40) in tRNA
Participants:
- uridine(38/39/40) in tRNA: GENERIC:10085; reactive part UMP residue (CHEBI:65315, position 38); reactive part UMP residue (CHEBI:65315, position 39); reactive part UMP residue (CHEBI:65315, position 40)
- pseudouridine(38/39/40) in tRNA: GENERIC:10087; reactive part psi-uridine residue (CHEBI:65314, position 38); reactive part psi-uridine residue (CHEBI:65314, position 39); reactive part psi-uridine residue (CHEBI:65314, position 40)
Reaction SMILES (left to right): *O[C@H]1[C@@H](O)[C@H](N2C=CC(=O)NC2=O)O[C@@H]1COP(*)(=O)[O-].*O[C@H]1[C@@H](O)[C@H](N2C=CC(=O)NC2=O)O[C@@H]1COP(*)(=O)[O-].*O[C@H]1[C@@H](O)[C@H](N2C=CC(=O)NC2=O)O[C@@H]1COP(*)(=O)[O-]>>*O[C@H]1[C@@H](O)[C@H](C2=CNC(=O)NC2=O)O[C@@H]1COP(*)(=O)[O-].*O[C@H]1[C@@H](O)[C@H](C2=CNC(=O)NC2=O)O[C@@H]1COP(*)(=O)[O-].*O[C@H]1[C@@H](O)[C@H](C2=CNC(=O)NC2=O)O[C@@H]1COP(*)(=O)[O-]
Status: approved, chemically balanced.
Gene Ontology function: GO:0160147 tRNA pseudouridine(38-40) synthase activity
Cross-references: EcoCyc TRNA-PSEUDOURIDINE-SYNTHASE-I-RXN; MetaCyc TRNA-PSEUDOURIDINE-SYNTHASE-I-RXN
Specific form of: a uridine in tRNA = a pseudouridine in tRNA (RHEA:54572)

- Escherichia coli O6:H1 (strain CFT073 / ATCC 700928 / UPEC): truA, tRNA pseudouridine synthase A (P65844; by sequence model)
- Escherichia coli O6:K15:H31 (strain 536 / UPEC): truA, tRNA pseudouridine synthase A (Q0TFC8; by sequence model)
- Escherichia coli O7:K1 (strain IAI39 / ExPEC): truA, tRNA pseudouridine synthase A (B7NNZ9; by sequence model)
- Escherichia coli O8 (strain IAI1): truA, tRNA pseudouridine synthase A (B7M6J9; by sequence model)
- Escherichia coli O81 (strain ED1a): truA, tRNA pseudouridine synthase A (B7MXZ5; by sequence model)
- Escherichia coli O9:H4 (strain HS): truA, tRNA pseudouridine synthase A (A8A2I7; by sequence model)
- Escherichia fergusonii (strain ATCC 35469 / DSM 13698 / CCUG 18766 / IAM 14443 / JCM 21226 / LMG 7866 / NBRC 102419 / NCTC 12128 / CDC 0568-73): truA, tRNA pseudouridine synthase A (B7LLF2; by sequence model)
- Exiguobacterium artemiae (strain DSM 17290 / CCUG 55495 / CIP 109462 / JCM 13490 / 255-15) (Exiguobacterium sibiricum): truA, tRNA pseudouridine synthase A (B1YH83; by sequence model)
- Exiguobacterium sp. (strain ATCC BAA-1283 / AT1b): truA, tRNA pseudouridine synthase A (C4KZL4; by sequence model)
- Fervidobacterium nodosum (strain ATCC 35602 / DSM 5306 / Rt17-B1): truA, tRNA pseudouridine synthase A (A7HKV8; by sequence model)
- Finegoldia magna (strain ATCC 29328 / DSM 20472 / WAL 2508) (Peptostreptococcus magnus): truA, tRNA pseudouridine synthase A (B0S2E1; by sequence model)
- Francisella philomiragia subsp. philomiragia (strain ATCC 25017 / CCUG 19701 / FSC 153 / O#319-036): truA, tRNA pseudouridine synthase A (B0U0B1; by sequence model)
- Francisella tularensis subsp. holarctica (strain FTNF002-00 / FTA): truA, tRNA pseudouridine synthase A (A7NCA0; by sequence model)
- Francisella tularensis subsp. holarctica (strain LVS): truA, tRNA pseudouridine synthase A (Q2A3D7; by sequence model)
- Francisella tularensis subsp. holarctica (strain OSU18): truA, tRNA pseudouridine synthase A (Q0BLV1; by sequence model)
- Francisella tularensis subsp. mediasiatica (strain FSC147): truA, tRNA pseudouridine synthase A (B2SGK2; by sequence model)
- Francisella tularensis subsp. novicida (strain ATCC 15482 / CCUG 33449 / U112): truA, tRNA pseudouridine synthase A (A0Q6C2; by sequence model)
- Francisella tularensis subsp. tularensis (strain FSC 198): truA, tRNA pseudouridine synthase A (Q14HI8; by sequence model)
- Francisella tularensis subsp. tularensis (strain SCHU S4 / Schu 4): truA, tRNA pseudouridine synthase A (Q5NG36; by sequence model)
- Francisella tularensis subsp. tularensis (strain WY96-3418): truA, tRNA pseudouridine synthase A (A4IXW8; by sequence model)
- Frankia casuarinae (strain DSM 45818 / CECT 9043 / HFP020203 / CcI3): truA, tRNA pseudouridine synthase A (Q2JFE6; by sequence model)
- Fusobacterium nucleatum subsp. nucleatum (strain ATCC 25586 / DSM 15643 / BCRC 10681 / CIP 101130 / JCM 8532 / KCTC 2640 / LMG 13131 / VPI 4355): truA, tRNA pseudouridine synthase A (Q8R601; by sequence model)
- Geobacillus kaustophilus (strain HTA426): truA, tRNA pseudouridine synthase A (Q5L3Q7; by sequence model)
- Geobacillus sp. (strain WCH70): truA, tRNA pseudouridine synthase A (C5D3U9; by sequence model)
- Geobacillus thermodenitrificans (strain NG80-2): truA, tRNA pseudouridine synthase A (A4IJL9; by sequence model)
- Geobacter sp. (strain M21): truA, tRNA pseudouridine synthase A (C6E4S9; by sequence model)
- Geobacter sulfurreducens (strain ATCC 51573 / DSM 12127 / PCA): truA, tRNA pseudouridine synthase A (P60350; by sequence model)
- Geotalea daltonii (strain DSM 22248 / JCM 15807 / FRC-32) (Geobacter daltonii): truA, tRNA pseudouridine synthase A (B9M6W5; by sequence model)
- Geotalea uraniireducens (strain Rf4) (Geobacter uraniireducens): truA, tRNA pseudouridine synthase A (A5GB00; by sequence model)
- Gillisella ampelina (strain ATCC BAA-846 / DSM 112012 / S4) (Agrobacterium vitis): truA, tRNA pseudouridine synthase A (B9JQX0; by sequence model)
- Glaesserella parasuis serovar 5 (strain SH0165) (Haemophilus parasuis): truA, tRNA pseudouridine synthase A (B8F382; by sequence model)
- Gloeobacter violaceus (strain ATCC 29082 / PCC 7421): truA, tRNA pseudouridine synthase A (Q7MBB9; by sequence model)
- Gluconobacter oxydans (strain 621H) (Gluconobacter suboxydans): truA, tRNA pseudouridine synthase A (Q5FPX3; by sequence model)
- Haemophilus ducreyi (strain 35000HP / ATCC 700724): truA, tRNA pseudouridine synthase A (Q7U335; by sequence model)
- Haemophilus influenzae (strain 86-028NP): truA, tRNA pseudouridine synthase A (Q4QL79; by sequence model)
- Haemophilus influenzae (strain ATCC 51907 / DSM 11121 / KW20 / Rd): truA, tRNA pseudouridine synthase A (P45291; by sequence model)
- Haemophilus influenzae (strain PittGG): truA, tRNA pseudouridine synthase A (A5UIY2; by sequence model)
- Halalkalibacterium halodurans (strain ATCC BAA-125 / DSM 18197 / FERM 7344 / JCM 9153 / C-125) (Bacillus halodurans): truA, tRNA pseudouridine synthase A (Q9Z9J0; by sequence model)
- Haloarcula marismortui (strain ATCC 43049 / DSM 3752 / JCM 8966 / VKM B-1809) (Halobacterium marismortui): truA, tRNA pseudouridine synthase A (Q5UXW0; by sequence model)
- Halobacterium salinarum (strain ATCC 29341 / DSM 671 / R1): truA, tRNA pseudouridine synthase A (B0R6V1; by sequence model)
- Halobacterium salinarum (strain ATCC 700922 / JCM 11081 / NRC-1) (Halobacterium halobium): truA, tRNA pseudouridine synthase A (Q9HNP6; by sequence model)
- Helicobacter acinonychis (strain Sheeba): truA, tRNA pseudouridine synthase A (Q17YM7; by sequence model)
- Helicobacter hepaticus (strain ATCC 51449 / 3B1): truA, tRNA pseudouridine synthase A (Q7U328; by sequence model)
- Helicobacter pylori (strain ATCC 700392 / 26695) (Campylobacter pylori): truA, tRNA pseudouridine synthase A (P56144; by sequence model)
- Helicobacter pylori (strain DSM 105292 / G27): truA, tRNA pseudouridine synthase A (B5Z889; by sequence model)
- Helicobacter pylori (strain HPAG1): truA, tRNA pseudouridine synthase A (Q1CSH3; by sequence model)
- Helicobacter pylori (strain J99 / ATCC 700824) (Campylobacter pylori J99): truA, tRNA pseudouridine synthase A (Q9ZKC0; by sequence model)
- Helicobacter pylori (strain P12): truA, tRNA pseudouridine synthase A (B6JMT3; by sequence model)
- Helicobacter pylori (strain Shi470): truA, tRNA pseudouridine synthase A (B2UUJ8; by sequence model)
- Herminiimonas arsenicoxydans: truA, tRNA pseudouridine synthase A (A4G4G0; by sequence model)
- Histophilus somni (strain 129Pt) (Haemophilus somnus): truA, tRNA pseudouridine synthase A (Q0I4X5; by sequence model)
- Histophilus somni (strain 2336) (Haemophilus somnus): truA, tRNA pseudouridine synthase A (B0USP1; by sequence model)
- Hydrogenobaculum sp. (strain Y04AAS1): truA, tRNA pseudouridine synthase A (B4U9D9; by sequence model)
- Hydrogenovibrio crunogenus (strain DSM 25203 / XCL-2) (Thiomicrospira crunogena): truA, tRNA pseudouridine synthase A (Q31HH6; by sequence model)
- Hyphomonas neptunium (strain ATCC 15444): truA, tRNA pseudouridine synthase A (Q0C4U8; by sequence model)
- Idiomarina loihiensis (strain ATCC BAA-735 / DSM 15497 / L2-TR): truA, tRNA pseudouridine synthase A (Q5QUE5; by sequence model)
- Jannaschia sp. (strain CCS1): truA, tRNA pseudouridine synthase A (Q28LN3; by sequence model)
- Janthinobacterium sp. (strain Marseille) (Minibacterium massiliensis): truA, tRNA pseudouridine synthase A (A6T009; by sequence model)
- Klebsiella pneumoniae subsp. pneumoniae (strain ATCC 700721 / MGH 78578): truA, tRNA pseudouridine synthase A (A6TC04; by sequence model)
- Klebsiella variicola (strain 342) (Klebsiella pneumoniae): truA, tRNA pseudouridine synthase A (B5XNR9; by sequence model)
- Kosmotoga olearia (strain ATCC BAA-1733 / DSM 21960 / TBF 19.5.1): truA, tRNA pseudouridine synthase A (C5CGS8; by sequence model)
- Lacticaseibacillus casei (strain BL23) (Lactobacillus casei): truA, tRNA pseudouridine synthase A (B3WAI6; by sequence model)
- Lacticaseibacillus paracasei (strain ATCC 334 / BCRC 17002 / CCUG 31169 / CIP 107868 / KCTC 3260 / NRRL B-441) (Lactobacillus paracasei): truA, tRNA pseudouridine synthase A (Q035B5; by sequence model)
- Lactiplantibacillus plantarum (strain ATCC BAA-793 / NCIMB 8826 / WCFS1) (Lactobacillus plantarum): truA, tRNA pseudouridine synthase A (Q88XU9; by sequence model)
- Lactobacillus acidophilus (strain ATCC 700396 / NCK56 / N2 / NCFM): truA, tRNA pseudouridine synthase A (Q5FM60; by sequence model)
- Lactobacillus delbrueckii subsp. bulgaricus (strain ATCC BAA-365 / Lb-18): truA, tRNA pseudouridine synthase A (Q04BY4; by sequence model)
- Lactobacillus helveticus (strain DPC 4571): truA, tRNA pseudouridine synthase A (A8YTB0; by sequence model)
- Lactobacillus johnsonii (strain CNCM I-12250 / La1 / NCC 533): truA, tRNA pseudouridine synthase A (Q74L59; by sequence model)
- Lactococcus lactis subsp. cremoris (strain MG1363): truA, tRNA pseudouridine synthase A (A2RIH1; by sequence model)
- Lactococcus lactis subsp. cremoris (strain SK11): truA, tRNA pseudouridine synthase A (Q031N1; by sequence model)
- Lactococcus lactis subsp. lactis (strain IL1403) (Streptococcus lactis): truA, tRNA pseudouridine synthase A (Q9CI80; by sequence model)
- Latilactobacillus sakei subsp. sakei (strain 23K) (Lactobacillus sakei subsp. sakei): truA, tRNA pseudouridine synthase A (Q38UV3; by sequence model)
- Lawsonia intracellularis (strain PHE/MN1-00): truA, tRNA pseudouridine synthase A (Q1MPG1; by sequence model)
- Legionella pneumophila (strain Corby): truA, tRNA pseudouridine synthase A (A5IBF5; by sequence model)
- Legionella pneumophila (strain Lens): truA, tRNA pseudouridine synthase A (Q5WX34; by sequence model)
- Legionella pneumophila (strain Paris): truA, tRNA pseudouridine synthase A (Q5X5Q4; by sequence model)
- Legionella pneumophila subsp. pneumophila (strain Philadelphia 1 / ATCC 33152 / DSM 7513): truA, tRNA pseudouridine synthase A (Q5ZVY6; by sequence model)
- Leifsonia xyli subsp. xyli (strain CTCB07): truA, tRNA pseudouridine synthase A (Q6AD25; by sequence model)
- Leptospira biflexa serovar Patoc (strain Patoc 1 / ATCC 23582 / Paris): truA, tRNA pseudouridine synthase A (B0SJC4; by sequence model)
- Leptospira biflexa serovar Patoc (strain Patoc 1 / Ames): truA, tRNA pseudouridine synthase A (B0SC03; by sequence model)
- Leptospira interrogans serogroup Icterohaemorrhagiae serovar Lai (strain 56601): truA, tRNA pseudouridine synthase A (Q8CXS6)
- Leuconostoc citreum (strain KM20): truA, tRNA pseudouridine synthase A (B1MVY3; by sequence model)
- Leuconostoc mesenteroides subsp. mesenteroides (strain ATCC 8293 / DSM 20343 / BCRC 11652 / CCM 1803 / JCM 6124 / NCDO 523 / NBRC 100496 / NCIMB 8023 / NCTC 12954 / NRRL B-1118 / 37Y): truA, tRNA pseudouridine synthase A (Q03ZL3; by sequence model)
- Levilactobacillus brevis (strain ATCC 367 / BCRC 12310 / CIP 105137 / JCM 1170 / LMG 11437 / NCIMB 947 / NCTC 947) (Lactobacillus brevis): truA, tRNA pseudouridine synthase A (Q03PY8; by sequence model)
- Ligilactobacillus salivarius (strain UCC118) (Lactobacillus salivarius): truA, tRNA pseudouridine synthase A (Q1WSC1; by sequence model)
- Limosilactobacillus fermentum (strain NBRC 3956 / LMG 18251) (Lactobacillus fermentum): truA, tRNA pseudouridine synthase A (B2GDT8; by sequence model)
- Limosilactobacillus reuteri (strain DSM 20016) (Lactobacillus reuteri): truA, tRNA pseudouridine synthase A (A5VLH4; by sequence model)
- Limosilactobacillus reuteri subsp. reuteri (strain JCM 1112) (Lactobacillus reuteri): truA, tRNA pseudouridine synthase A (B2G8U7; by sequence model)
- Listeria innocua serovar 6a (strain ATCC BAA-680 / CLIP 11262): truA, tRNA pseudouridine synthase A (Q927P1; by sequence model)
- Listeria monocytogenes serotype 4a (strain HCC23): truA, tRNA pseudouridine synthase A (B8DB42; by sequence model)
- Listeria monocytogenes serotype 4b (strain CLIP80459): truA, tRNA pseudouridine synthase A (C1KZ13; by sequence model)
- Listeria monocytogenes serotype 4b (strain F2365): truA, tRNA pseudouridine synthase A (Q71WI0; by sequence model)
- Listeria monocytogenes serovar 1/2a (strain ATCC BAA-679 / EGD-e): truA, tRNA pseudouridine synthase A (Q8Y457; by sequence model)
- Listeria welshimeri serovar 6b (strain ATCC 35897 / DSM 20650 / CCUG 15529 / CIP 8149 / NCTC 11857 / SLCC 5334 / V8): truA, tRNA pseudouridine synthase A (A0ALT4; by sequence model)
- Lysinibacillus sphaericus (strain C3-41): truA, tRNA pseudouridine synthase A (B1HMV0; by sequence model)
- Malacoplasma penetrans (strain HF-2) (Mycoplasma penetrans): truA, tRNA pseudouridine synthase A (Q8CXQ1; by sequence model)
- Mannheimia succiniciproducens (strain KCTC 0769BP / MBEL55E): truA, tRNA pseudouridine synthase A (Q65TC8; by sequence model)
- Maricaulis maris (strain MCS10) (Caulobacter maris): truA, tRNA pseudouridine synthase A (Q0ASJ7; by sequence model)
- Maridesulfovibrio salexigens (strain ATCC 14822 / DSM 2638 / NCIMB 8403 / VKM B-1763) (Desulfovibrio salexigens): truA, tRNA pseudouridine synthase A (C6BW69; by sequence model)
- Mesoplasma florum (strain ATCC 33453 / NBRC 100688 / NCTC 11704 / L1) (Acholeplasma florum): truA, tRNA pseudouridine synthase A (Q6F1W2; by sequence model)
- Mesorhizobium japonicum (strain LMG 29417 / CECT 9101 / MAFF 303099) (Mesorhizobium loti (strain MAFF 303099)): truA, tRNA pseudouridine synthase A (Q98D55; by sequence model)
- Methanobrevibacter smithii (strain ATCC 35061 / DSM 861 / OCM 144 / PS): truA, tRNA pseudouridine synthase A (A5ULI2; by sequence model)
- Methanocaldococcus jannaschii (strain ATCC 43067 / DSM 2661 / JAL-1 / JCM 10045 / NBRC 100440) (Methanococcus jannaschii): truA, tRNA pseudouridine synthase A (Q59069; by sequence model)
- Methanocella arvoryzae (strain DSM 22066 / NBRC 105507 / MRE50): truA, tRNA pseudouridine synthase A (Q0W2P8; by sequence model)
- Methanococcoides burtonii (strain DSM 6242 / NBRC 107633 / OCM 468 / ACE-M): truA, tRNA pseudouridine synthase A (Q12VJ7; by sequence model)
- Methanococcus maripaludis (strain C6 / ATCC BAA-1332): truA, tRNA pseudouridine synthase A (A9A828; by sequence model)
- Methanococcus maripaludis (strain DSM 14266 / JCM 13030 / NBRC 101832 / S2 / LL): truA, tRNA pseudouridine synthase A (Q6M0K2; by sequence model)
- Methanocorpusculum labreanum (strain ATCC 43576 / DSM 4855 / Z): truA, tRNA pseudouridine synthase A (A2SU30; by sequence model)
- Methanoculleus marisnigri (strain ATCC 35101 / DSM 1498 / JR1): truA, tRNA pseudouridine synthase A (A3CXX4; by sequence model)
- Methanopyrus kandleri (strain AV19 / DSM 6324 / JCM 9639 / NBRC 100938): truA, tRNA pseudouridine synthase A (Q8TWZ3; by sequence model)
- Methanosarcina acetivorans (strain ATCC 35395 / DSM 2834 / JCM 12185 / C2A): truA, tRNA pseudouridine synthase A (Q8TU65; by sequence model)
- Methanosarcina barkeri (strain Fusaro / DSM 804): truA, tRNA pseudouridine synthase A (Q46CU8; by sequence model)
- Methanosarcina mazei (strain ATCC BAA-159 / DSM 3647 / Goe1 / Go1 / JCM 11833 / OCM 88) (Methanosarcina frisia): truA, tRNA pseudouridine synthase A (Q8PWT1; by sequence model)
- Methanosphaera stadtmanae (strain ATCC 43021 / DSM 3091 / JCM 11832 / MCB-3): truA, tRNA pseudouridine synthase A (Q2NHB4; by sequence model)
- Methanosphaerula palustris (strain ATCC BAA-1556 / DSM 19958 / E1-9c): truA, tRNA pseudouridine synthase A (B8GFU5; by sequence model)
- Methanothermobacter thermautotrophicus (strain ATCC 29096 / DSM 1053 / JCM 10044 / NBRC 100330 / Delta H) (Methanobacterium thermoautotrophicum): truA, tRNA pseudouridine synthase A (O26928; by sequence model)
- Methanothrix thermoacetophila (strain DSM 6194 / JCM 14653 / NBRC 101360 / PT) (Methanosaeta thermophila): truA, tRNA pseudouridine synthase A (A0B7V0; by sequence model)
- Methylacidiphilum infernorum (isolate V4) (Methylokorus infernorum (strain V4)): truA, tRNA pseudouridine synthase A (B3E0A0; by sequence model)
- Methylibium petroleiphilum (strain ATCC BAA-1232 / LMG 22953 / PM1): truA, tRNA pseudouridine synthase A (A2SHS6; by sequence model)
- Methylobacillus flagellatus (strain ATCC 51484 / DSM 6875 / VKM B-1610 / KT): truA, tRNA pseudouridine synthase A (Q1H0L9; by sequence model)
- Methylobacterium nodulans (strain LMG 21967 / CNCM I-2342 / ORS 2060): truA, tRNA pseudouridine synthase A (B8IFQ2; by sequence model)
- Methylobacterium radiotolerans (strain ATCC 27329 / DSM 1819 / JCM 2831 / NBRC 15690 / NCIMB 10815 / 0-1): truA, tRNA pseudouridine synthase A (B1M6N9; by sequence model)
- Methylobacterium sp. (strain 4-46): truA, tRNA pseudouridine synthase A (B0UP40; by sequence model)
- Methylocella silvestris (strain DSM 15510 / CIP 108128 / LMG 27833 / NCIMB 13906 / BL2): truA, tRNA pseudouridine synthase A (B8ENG8; by sequence model)
- Methylococcus capsulatus (strain ATCC 33009 / NCIMB 11132 / Bath): truA, tRNA pseudouridine synthase A (Q604P1; by sequence model)
- Methylorubrum extorquens (strain CM4 / NCIMB 13688) (Methylobacterium extorquens): truA, tRNA pseudouridine synthase A (B7KVW3; by sequence model)
- Methylorubrum extorquens (strain PA1) (Methylobacterium extorquens): truA, tRNA pseudouridine synthase A (A9W377; by sequence model)
- Methylorubrum populi (strain ATCC BAA-705 / NCIMB 13946 / BJ001) (Methylobacterium populi): truA, tRNA pseudouridine synthase A (B1ZGA6; by sequence model)
- Moorella thermoacetica (strain ATCC 39073 / JCM 9320): truA, tRNA pseudouridine synthase A (Q2RFT1; by sequence model)
- Mycobacterium bovis (strain ATCC BAA-935 / AF2122/97): truA, tRNA pseudouridine synthase A (P65847; by sequence model)
- Mycobacterium leprae (strain TN): truA, tRNA pseudouridine synthase A (Q9X796; by sequence model)
- Mycobacterium tuberculosis (strain ATCC 25618 / H37Rv): truA, tRNA pseudouridine synthase A (P9WHP9; by sequence model)
- Mycobacterium tuberculosis (strain CDC 1551 / Oshkosh): truA, tRNA pseudouridine synthase A (P9WHP8; by sequence model)
- Mycolicibacterium paratuberculosis (strain ATCC BAA-968 / K-10) (Mycobacterium paratuberculosis): truA, tRNA pseudouridine synthase A (Q73S41; by sequence model)
- Mycoplasma capricolum subsp. capricolum (strain California kid / ATCC 27343 / NCTC 10154): truA, tRNA pseudouridine synthase A (Q2SRI4; by sequence model)
- Mycoplasma mycoides subsp. mycoides SC (strain CCUG 32753 / NCTC 10114 / PG1): truA, tRNA pseudouridine synthase A (Q6MSQ4; by sequence model)
- Mycoplasmoides gallisepticum (strain R(low / passage 15 / clone 2)) (Mycoplasma gallisepticum): truA, tRNA pseudouridine synthase A (Q7NAQ9; by sequence model)
- Mycoplasmoides genitalium (strain ATCC 33530 / DSM 19775 / NCTC 10195 / G37) (Mycoplasma genitalium): truA, tRNA pseudouridine synthase A (P47428)
- Mycoplasmoides pneumoniae (strain ATCC 29342 / M129 / Subtype 1) (Mycoplasma pneumoniae): truA, tRNA pseudouridine synthase A (Q50291; by sequence model)
- Myxococcus xanthus: truA, tRNA pseudouridine synthase A (Q93NE2; by sequence model)
- Nanoarchaeum equitans (strain Kin4-M): truA, tRNA pseudouridine synthase A (P60354)
- Natranaerobius thermophilus (strain ATCC BAA-1301 / DSM 18059 / JW/NM-WN-LF): truA, tRNA pseudouridine synthase A (B2A4Q5; by sequence model)
- Natronomonas pharaonis (strain ATCC 35678 / DSM 2160 / CIP 103997 / JCM 8858 / NBRC 14720 / NCIMB 2260 / Gabara) (Halobacterium pharaonis): truA, tRNA pseudouridine synthase A (Q3IMP6; by sequence model)
- Neisseria gonorrhoeae (strain ATCC 700825 / FA 1090): truA, tRNA pseudouridine synthase A (Q5F5V8; by sequence model)
- Neisseria gonorrhoeae (strain NCCP11945): truA, tRNA pseudouridine synthase A (B4RR02; by sequence model)
- Neisseria meningitidis serogroup A / serotype 4A (strain DSM 15465 / Z2491): truA, tRNA pseudouridine synthase A (Q9JWF1; by sequence model)
- Neisseria meningitidis serogroup B (strain ATCC BAA-335 / MC58): truA, tRNA pseudouridine synthase A (Q9JXI2; by sequence model)
- Neisseria meningitidis serogroup C (strain 053442): truA, tRNA pseudouridine synthase A (A9M0B8; by sequence model)
- Neisseria meningitidis serogroup C / serotype 2a (strain ATCC 700532 / DSM 15464 / FAM18): truA, tRNA pseudouridine synthase A (A1KWB6; by sequence model)
- Nitratidesulfovibrio vulgaris (strain ATCC 29579 / DSM 644 / CCUG 34227 / NCIMB 8303 / VKM B-1760 / Hildenborough) (Desulfovibrio vulgaris): truA, tRNA pseudouridine synthase A (Q72DL8; by sequence model)
- Nitratidesulfovibrio vulgaris (strain DP4) (Desulfovibrio vulgaris): truA, tRNA pseudouridine synthase A (A1VF73; by sequence model)
- Nitratidesulfovibrio vulgaris (strain DSM 19637 / Miyazaki F) (Desulfovibrio vulgaris): truA, tRNA pseudouridine synthase A (B8DRQ6; by sequence model)
- Nitrobacter hamburgensis (strain DSM 10229 / NCIMB 13809 / X14): truA, tRNA pseudouridine synthase A (Q1QH76; by sequence model)
- Nitrobacter winogradskyi (strain ATCC 25391 / DSM 10237 / CIP 104748 / NCIMB 11846 / Nb-255): truA, tRNA pseudouridine synthase A (Q3SN27; by sequence model)
- Nitrosococcus oceani (strain ATCC 19707 / BCRC 17464 / JCM 30415 / NCIMB 11848 / C-107): truA, tRNA pseudouridine synthase A (Q3JCC0; by sequence model)
- Nitrosomonas europaea (strain ATCC 19718 / CIP 103999 / KCTC 2705 / NBRC 14298): truA, tRNA pseudouridine synthase A (Q820P8; by sequence model)
- Nitrosomonas eutropha (strain DSM 101675 / C91 / Nm57): truA, tRNA pseudouridine synthase A (Q0AGX7; by sequence model)
- Nocardia farcinica (strain IFM 10152): truA, tRNA pseudouridine synthase A (Q5Z1K7; by sequence model)
- Nostoc sp. (strain PCC 7120 / SAG 25.82 / UTEX 2576): truA, tRNA pseudouridine synthase A (Q8YPK5; by sequence model)
- Oceanobacillus iheyensis (strain DSM 14371 / CIP 107618 / JCM 11309 / KCTC 3954 / HTE831): truA, tRNA pseudouridine synthase A (Q8CXP1; by sequence model)
- Oenococcus oeni (strain ATCC BAA-331 / PSU-1): truA, tRNA pseudouridine synthase A (Q04G54; by sequence model)
- Oleidesulfovibrio alaskensis (strain ATCC BAA-1058 / DSM 17464 / G20) (Desulfovibrio alaskensis): truA, tRNA pseudouridine synthase A (Q30XU3; by sequence model)
- Onion yellows phytoplasma (strain OY-M): truA, tRNA pseudouridine synthase A (P60351; by sequence model)
- Orientia tsutsugamushi (strain Boryong) (Rickettsia tsutsugamushi): truA, tRNA pseudouridine synthase A (A5CET3; by sequence model)
- Orientia tsutsugamushi (strain Ikeda) (Rickettsia tsutsugamushi): truA, tRNA pseudouridine synthase A (B3CSN9; by sequence model)
- Parabacteroides distasonis (strain ATCC 8503 / DSM 20701 / CIP 104284 / JCM 5825 / NCTC 11152): truA, tRNA pseudouridine synthase A (A6LDA7; by sequence model)
- Paraburkholderia phymatum (strain DSM 17167 / CIP 108236 / LMG 21445 / STM815) (Burkholderia phymatum): truA, tRNA pseudouridine synthase A (B2JQE6; by sequence model)
- Paraburkholderia phytofirmans (strain DSM 17436 / LMG 22146 / PsJN) (Burkholderia phytofirmans): truA, tRNA pseudouridine synthase A (B2T9N4; by sequence model)
- Paraburkholderia xenovorans (strain LB400): truA, tRNA pseudouridine synthase A (Q13S27; by sequence model)
- Paracidovorax citrulli (strain AAC00-1) (Acidovorax citrulli): truA, tRNA pseudouridine synthase A (A1TLH0; by sequence model)
- Paracoccus denitrificans (strain Pd 1222): truA, tRNA pseudouridine synthase A (A1AZF2; by sequence model)
- Paramagnetospirillum magneticum (strain ATCC 700264 / AMB-1) (Magnetospirillum magneticum): truA, tRNA pseudouridine synthase A (Q2WAT0; by sequence model)
- Parasynechococcus marenigrum (strain WH8102): truA, tRNA pseudouridine synthase A (Q7TTT1; by sequence model)
- Parvibaculum lavamentivorans (strain DS-1 / DSM 13023 / NCIMB 13966): truA, tRNA pseudouridine synthase A (A7HPQ3; by sequence model)
- Pasteurella multocida (strain Pm70): truA, tRNA pseudouridine synthase A (P57861; by sequence model)
- Pectobacterium atrosepticum (strain SCRI 1043 / ATCC BAA-672) (Erwinia carotovora subsp. atroseptica): truA, tRNA pseudouridine synthase A (Q6D2N7; by sequence model)
- Pelagibacter ubique (strain HTCC1062): truA, tRNA pseudouridine synthase A (Q4FNF9; by sequence model)
- Pelobacter propionicus (strain DSM 2379 / NBRC 103807 / OttBd1): truA, tRNA pseudouridine synthase A (A1AUF4; by sequence model)
- Pelodictyon phaeoclathratiforme (strain DSM 5477 / BU-1): truA, tRNA pseudouridine synthase A (B4SA76; by sequence model)
- Petrotoga mobilis (strain DSM 10674 / SJ95): truA, tRNA pseudouridine synthase A (A9BGW7; by sequence model)
- Photobacterium profundum (strain SS9): truA, tRNA pseudouridine synthase A (Q6LNU5; by sequence model)
- Photorhabdus laumondii subsp. laumondii (strain DSM 15139 / CIP 105565 / TT01) (Photorhabdus luminescens subsp. laumondii): truA, tRNA pseudouridine synthase A (Q7MB17; by sequence model)
- Phytoplasma mali (strain AT): truA, tRNA pseudouridine synthase A (B3R022; by sequence model)
- Picosynechococcus sp. (strain ATCC 27264 / PCC 7002 / PR-6) (Agmenellum quadruplicatum): truA, tRNA pseudouridine synthase A (B1XJI2; by sequence model)
- Picrophilus torridus (strain ATCC 700027 / DSM 9790 / JCM 10055 / NBRC 100828 / KAW 2/3): truA, tRNA pseudouridine synthase A (Q6L0Y7; by sequence model)
- Polaromonas naphthalenivorans (strain CJ2): truA, tRNA pseudouridine synthase A (A1VRR5; by sequence model)
- Polaromonas sp. (strain JS666 / ATCC BAA-500): truA, tRNA pseudouridine synthase A (Q126M3; by sequence model)
- Polynucleobacter asymbioticus (strain DSM 18221 / CIP 109841 / QLW-P1DMWA-1) (Polynucleobacter necessarius subsp. asymbioticus): truA, tRNA pseudouridine synthase A (A4SWX4; by sequence model)
- Polynucleobacter necessarius subsp. necessarius (strain STIR1): truA, tRNA pseudouridine synthase A (B1XV49; by sequence model)
- Porphyromonas gingivalis (strain ATCC 33277 / DSM 20709 / CIP 103683 / JCM 12257 / NCTC 11834 / 2561): truA, tRNA pseudouridine synthase A (B2RIV6; by sequence model)
- Prochlorococcus marinus (strain AS9601): truA, tRNA pseudouridine synthase A (A2BTB3; by sequence model)
- Prochlorococcus marinus (strain MIT 9211): truA, tRNA pseudouridine synthase A (A9BCM2; by sequence model)
- Prochlorococcus marinus (strain MIT 9215): truA, tRNA pseudouridine synthase A (A8G737; by sequence model)
- Prochlorococcus marinus (strain MIT 9301): truA, tRNA pseudouridine synthase A (A3PF23; by sequence model)
- Prochlorococcus marinus (strain MIT 9303): truA, tRNA pseudouridine synthase A (A2CC53; by sequence model)
- Prochlorococcus marinus (strain MIT 9312): truA, tRNA pseudouridine synthase A (Q318K9; by sequence model)
- Prochlorococcus marinus (strain MIT 9313): truA, tRNA pseudouridine synthase A (Q7TUP1; by sequence model)
- Prochlorococcus marinus (strain MIT 9515): truA, tRNA pseudouridine synthase A (A2BYR1; by sequence model)
- Prochlorococcus marinus (strain SARG / CCMP1375 / SS120): truA, tRNA pseudouridine synthase A (Q7V9Y7; by sequence model)
- Prochlorococcus marinus subsp. pastoris (strain CCMP1986 / NIES-2087 / MED4): truA, tRNA pseudouridine synthase A (Q7TU31; by sequence model)
- Protochlamydia amoebophila (strain UWE25): truA2, tRNA pseudouridine synthase A 2 (Q6MDE3; by sequence model); truA1, tRNA pseudouridine synthase A 1 (Q6MEE7; by sequence model)
